Pathway figure: TGFB Pathway Therapeutic Targets
Paper: TGF-beta inhibitors in cancer therapy: a review of the TGF-beta signal transduction pathway and current developments. Shun-Ban Tai, et al. EXCLI J. 2026;25(NA). PMC13275060, F3
Automatic matches of the figure's words to Homo sapiens gene names (unchecked): TGFB1, TGFB2, TGFB3, ACP5, CD40LG, TRAF2, TRRAP, TDRD7, SCYL1, CNGB1, LRRC32, VPS51, VPS52, VPS53, VPS54, TGFBR1, LAP, ACP2, PICALM, LAP3, CPAP, PDON2, TGFBI, TGFBR2

Caption: Schematic of TGF-β inhibitors across the pathway, including ASOs targeting TGF-β mRNA, blockade of latent TGF-β activation (LAP, integrins, GARP), ligand neutralization/ sequestration (antibodies, traps), receptor blockade (anti-TβRII), and TβRI/ALK5 kinase inhibitors that prevent downstream signaling
